Targeting the PI3K/AKT/mTOR Pathway in Hormone Positive Breast Cancer
Targeting the PI3K/AKT/mTOR Pathway in Hormone Positive Breast Cancer. Sara E. Nunnery, et al. Drugs. ;80(16):1685-1697. PMC7572750, F1

The PI3K/AKT/mTOR pathway

Automatic matches of the figure's words to Homo sapiens gene names (unchecked): PIK3CA, PIK3CB, PIK3CD, PIK3CG, PIK3R3, PIK3R4, PIK3R5, PIK3R6, PIK3R1, PIK3R2, AKT1, AKT2, AKT3, MAPKAP1, MTOR, RICTOR, MLST8, RPTOR
